Relations of Homo sapiens OR11H1 in Comparative Toxicogenomics Database, through Pathway Commons
This database curates links between chemicals and genes. Its gene-to-gene pairs are inferred by rule, often only because both genes are linked to the same chemical, so the cited papers may not show a direct effect.

OR11H1 is affected by 2-palmitoylglycerol [PMID 37199045]; CGP 52608 [PMID 28238834]; Lactic Acid [PMID 30851411]; aflatoxin B1 [PMID 27153756].
OR11H1 is in a complex with RORA.